FAM43A
Organism: Homo sapiens
Identifier: Q8N2R8
Protein name: Protein FAM43A

Regulation collected from pathway and interaction resources:
1. AR (Androgen receptor) regulates transcription of FAM43A [HTRIdb; PMID 20610535]
2. FOXP3 (Forkhead box protein P3) regulates transcription of FAM43A [HTRIdb; PMID 20554955]

Intercellular roles and location: intracellular